Organism: Homo sapiens

Regulation collected from pathway and interaction resources:
- [this gene product] ([this gene product]) acts on [this gene product] [CellChatDB; PMID 32694982, 35253643]
- CTLA4 (Cytotoxic T-lymphocyte protein 4) acts on [this gene product] [Cellinker; PMID 32589946]
- PCDHA10 (Protocadherin alpha-10) activates [this gene product] [SIGNOR; PMID 16697637]
- PCDHA2 (Protocadherin alpha-2) activates [this gene product] [SIGNOR; PMID 16697637]
- AR (Androgen receptor) regulates transcription of [this gene product] [HTRIdb; PMID 20610535]

Intercellular roles and location: adhesion, cell adhesion, cell surface, cell surface ligand, extracellular, intracellular, plasma membrane, plasma membrane transmembrane, receptor, transmembrane

Target: PCDHGB4
Identifier: Q9UN71
Protein name: Protocadherin gamma-B4